Monoglycerides
Mus musculus, Comparative Toxicogenomics Database, MeSH D050178

Effects on cell and tissue processes:
- [7-(4,6-di-tert-butylpyrimidin-2-yl)-3-(4-trifluoromethoxyphenyl)-5,6,7,8-tetrahydro(1,2,4)triazolo(4,3-a)pyrazine affects acylglycerol metabolic process] which results in increased abundance of Monoglycerides, in Intestine, Small (PMID 25857225)
- [perfluorooctane sulfonic acid affects monoacylglycerol metabolic process] which results in decreased abundance of Monoglycerides, in Plasma (PMID 33096110)
- [[perfluorooctane sulfonic acid co-treated with 3,4,5,3',4'-pentachlorobiphenyl] affects monoacylglycerol metabolic process] which results in decreased abundance of Monoglycerides, in Plasma (PMID 33096110)
